Equation: asperlicin C + NADPH + O2 + H(+) = asperlicin E + NADP(+) + H2O
Left side:
- asperlicin C: CHEBI:90904; formula C25H18N4O2, charge 0; SMILES O=C1N[C@@H](Cc2c[nH]c3ccccc23)c2nc3ccccc3c(=O)n2-c2ccccc21
- NADPH [NADPH(4−)]: CHEBI:57783; formula C21H26N7O17P3, charge -4; SMILES NC(=O)C1=CN([C@@H]2O[C@H](COP(=O)([O-])OP(=O)([O-])OC[C@H]3O[C@@H](n4cnc5c(N)ncnc54)[C@H](OP(=O)([O-])[O-])[C@@H]3O)[C@@H](O)[C@H]2O)C=CC1
- O2 [dioxygen]: CHEBI:15379; formula O2, charge 0; SMILES O=O
- H(+) [hydron]: CHEBI:15378; formula H, charge 1; SMILES [H+]
Right side:
- asperlicin E: CHEBI:90903; formula C25H18N4O3, charge 0; SMILES O=C1c2ccccc2-n2c(nc3ccccc3c2=O)[C@@H]2C[C@]3(O)c4ccccc4N[C@@H]3N12
- NADP(+) [NADP(3−)]: CHEBI:58349; formula C21H25N7O17P3, charge -3; SMILES NC(=O)c1ccc[n+]([C@@H]2O[C@H](COP(=O)([O-])OP(=O)([O-])OC[C@H]3O[C@@H](n4cnc5c(N)ncnc54)[C@H](OP(=O)([O-])[O-])[C@@H]3O)[C@@H](O)[C@H]2O)c1
- H2O [water]: CHEBI:15377; formula H2O, charge 0; SMILES O
Reaction SMILES (left to right): O=C1N[C@@H](C/C2=C/NC3=C2C=CC=C3)/C2=N/C3=C(C=CC=C3)C(=O)N2C2=C1C=CC=C2.NC(=O)C1=CN([C@@H]2O[C@H](COP(=O)([O-])OP(=O)([O-])OC[C@H]3O[C@@H](N4C=NC5=C4N=CN=C5N)[C@H](OP(=O)([O-])[O-])[C@@H]3O)[C@@H](O)[C@H]2O)C=CC1.O=O.[H+]>>[H][C@]12NC3=C(C=CC=C3)[C@@]1(O)C[C@H]1C3=NC4=C(C=CC=C4)C(=O)N3C3=C(C=CC=C3)C(=O)N12.NC(=O)C1=CC=C[N+]([C@@H]2O[C@H](COP(=O)([O-])OP(=O)([O-])OC[C@H]3O[C@@H](N4C=NC5=C4N=CN=C5N)[C@H](OP(=O)([O-])[O-])[C@@H]3O)[C@@H](O)[C@H]2O)=C1.[H]O[H]
Status: approved, chemically balanced.

Enzymes curated in Swiss-Prot (1 proteins, 1 organisms):
- Petromyces alliaceus (Aspergillus alliaceus): aspB (P0DOW1; experimental; PMID:23030663)

Literature: PMID:23030663

Enzyme classification: EC 1.14.13.216, asperlicin C monooxygenase
Cross-references: MetaCyc RXN-15799; KEGG R11157
Rhea entry RHEA:49056.
